Possible Homo sapiens genes, matched automatically to the figure's text: TYK2, STAT1, STAT2, PIAS1, GP2, CRAT, MTOR, PIM1

Caption: Most prominently involved biological pathways in OSCC. Top: JAK/STAT pathway. Bottom: IFN-γ signaling pathway, antigen-presenting pathway. Red denotes up-regulation and green denotes down-regulation of the gene. Ingenuity®Systems, version 4.0
Paper: Gene expression profiling identifies genes predictive of oral squamous cell carcinoma. Chu Chen, et al. Cancer Epidemiol Biomarkers Prev. ;17(8):2152-2162. PMC2575803, Figure 1
Pathway figure: Most prominently involved biological pathways in OSCC
